MNXR151286: RXN0-5259.c

Reaction: an electron-transfer quinol (MNXM162252) = an electron-transfer quinone (MNXM2824) + 2 e(-) (MNXM861)
Not balanced or not checked.
Compounds:
- an electron-transfer quinol (MNXM162252; metacycM:ETR-Quinols), C6H2O2*4, charge 0, SMILES [*]C1=C([*])C(O)=C([*])C([*])=C1O
- an electron-transfer quinone (MNXM2824; metacycM:ETR-Quinones), C6O2*4, charge 0, SMILES [*]C1=C([*])C(=O)C([*])=C([*])C1=O
- e(-) (MNXM861; chebi:10545)

The same reaction in each source database:
- MetaCyc RXN-21273: an electron-transfer quinone + 2 H+ + 2 E- => an electron-transfer quinol
- MetaCyc RXN0-5259: an electron-transfer quinone + 2 H+ + 2 E- => an electron-transfer quinol
- ModelSEED rxn26195 (RXN0-5259.c): 2 H+ + 2 e- + ETR-Quinones = ETR-Quinols
